Reaction: an (E)-omega-(methylsulfanyl)-alkanal oxime (MNXM1088849) + reduced [NADPH--hemoprotein reductase] (MNXM1090405) + glutathione (MNXM490899) + O2 (MNXM735438) = an S-[(1E)-1-(hydroxyimino)-omega-(methylsulfanyl)alkyl]-L-glutathione (MNXM1088850) + oxidized [NADPH--hemoprotein reductase] (MNXM1090406) + 2 H2O (WATER)
Not balanced or not checked.
Compounds:
- an (E)-omega-(methylsulfanyl)-alkanal oxime (MNXM1088849; rheaP:13114)
- reduced [NADPH--hemoprotein reductase] (MNXM1090405; rheaG:11964)
- glutathione (MNXM490899; chebi:57925), C10H16N3O6S, charge -1, SMILES [NH3+][C@@H](CCC(=O)N[C@@H](CS)C(=O)NCC(=O)[O-])C(=O)[O-]
- O2 (MNXM735438; chebi:15379), O2, charge 0, SMILES O=O
- an S-[(1E)-1-(hydroxyimino)-omega-(methylsulfanyl)alkyl]-L-glutathione (MNXM1088850; rheaP:13138)
- oxidized [NADPH--hemoprotein reductase] (MNXM1090406; rheaG:11965)
- H2O (WATER; mnx:WATER), H2O, charge 0, SMILES [H]O[H]

The same reaction in each source database:
- Rhea: an (E)-omega-(methylsulfanyl)-alkanal oxime + glutathione + reduced [NADPH--hemoprotein reductase] + O2 = an S-[(1E)-1-(hydroxyimino)-omega-(methylsulfanyl)alkyl]-L-glutathione + oxidized [NADPH--hemoprotein reductase] + 2 H2O + H(+)

Names: (methylsulfanyl)alkanaldoxime N-monooxygenase
EC numbers: 1.14.14.43 ((methylsulfanyl)alkanaldoxime N-monooxygenase)
Source identifiers: Rhea 51992
MetaNetX MNXR169777
